HIV envelope glycoprotein gp160
KEGG ortholog K19287
Symbol: env, gp160

Pathways:
  Viral genome structure (map03230)
  Viral life cycle - HIV-1 (map03250)

Networks:
  Human immunodeficiency virus 1 (HIV-1) (nt06161)
  TNF signaling (nt06516)
  Chemokine signaling (nt06533)
  HIV gp120 to CXCR4-GNAI-PI3K-BAD signaling pathway (N00431)
  HIV gp120 to CXCR4-GNAQ-PLCB/G-calcineurin (N00432)
  HIV gp120 to CXCR4-GNB/G-RAC signaling pathway (N00434)
  HIV gp120 to TNF-NFKB signaling pathway (N00441)

Functional classification:
  KEGG Orthology (KO) > Brite Hierarchies > Protein families: signaling and cellular processes > Glycosaminoglycan binding proteins
  KEGG Orthology (KO) > Brite Hierarchies > Viral protein families > Viral proteins
  KEGG Orthology (KO) > Brite Hierarchies > Viral protein families > Viral fusion proteins
  Glycosaminoglycan binding proteins > Heparan sulfate / Heparin > Microbial pathogens
  Viral proteins > ssRNA-RT viruses > Human immunodeficiency virus
  Viral fusion proteins > Class I fusion proteins > Retroviridae
  Virus entry [br03220.html] > Viral entry protein - non-protein receptor interactions
  Virus entry: animal viruses [br03222.html] > Entry protein - receptor protein interactions

References:
  McCune JM et al. Endoproteolytic cleavage of gp160 is required for the activation of human immunodeficiency virus. Cell 53:55-67 (1988) PMID:2450679
  Papuashvili MN et al. Characteristics of HIV-1 env V3 loop sequences for subtype A1 variant spread in Eastern Europe. Infect Genet Evol 5:45-53 (2005) doi:10.1016/j.meegid.2004.06.003
